5-hydroxy-7-methoxyflavone
Rattus norvegicus, Comparative Toxicogenomics Database, MeSH C574159

5-hydroxy-7-methoxyflavone results in decreased secretion of protein:
- Ins1 (PMID 30445784)
